Pathway figure: Oncogenes and tumor suppressor modulate metabolic reprograming in cancer cells
Paper: Role of PI3K-AKT-mTOR and Wnt Signaling Pathways in Transition of G1-S Phase of Cell Cycle in Cancer Cells. Lakshmipathi Vadlakonda, et al. Front Oncol. 2013;3:85. PMC3624606, F1
Text mining of the figure suggests these Homo sapiens genes: PTEN, G6PD, GLS, TIGAR, MYC

Caption: (A) Oncogenes and tumor suppressor modulate metabolic reprograming in cancer cells. HIF, hypoxia inducible factor; TIGAR, TP53-induced glycolysis and apoptosis regulator; MYC, Proto oncogene c-Myc; G6PD, glucose-6-phosphate dehydrogenase; GLS2, glutaminase 2. (B) Proposed model highlighting the role of PI3K-Akt-mTOR and Wnt pathways in regulation of the cell cycle progression in cancer cell: according to the presented model, activation of insulin/IGF receptor by nutrients/growth factors activates PI3K-Akt pathway. Akt phosphorylated on T308 activates mTORC1. One of the downstream target of mTORC1, the p70S6Kinase, phosphorylates the serine residues on IRS and inhibits the insulin/IGF signaling in a regulatory feedback control. The activated mTORC1 activates the protein synthesis, but inhibits autophagy. Inhibition of autophagy rescues Dvl and this lead to activation of Wnt pathway. The activated Wnt pathway up regulates cyclin D and C-Myc, which trigger the activation of cell cycle and metabolic reprograming. The metabolic activation in cancer cells leads to the production of reaction oxygen species (ROS), which activate the FoxO. FoxO is the transcription factor of rictor, one of the key components of mTORC2 recognized as the kinase phosphorylating Akt on S473. Rictor also inhibits c-Myc, which according to the present model is required for exit of G1/S restriction point. Akt, protein kinase B (T308, S473 are the phosphorylated sites Threonine 308 and Serine 473 of Akt), c-Myc is the oncoprotein activated by Wnt signaling, FoxO, fork head transcription factors of O group; GLUT, glucose transporter; IGF, insulin growth factor; IRS, insulin receptor substrate; mTORC1, 2, mammalian target of rapamycin (mTOR) Complex 1 and 2, PIP2, phosphoinositide 4,5 bisphosphate; PIP3, phosphoinositide 3,4,5 trisphosphate; rictor, a component of mTORC2; P70S6K, the p70 ribosomal S6K; PTEN, phosphatase and tensin homolog deleted from chromosome ten; ROS, reaction oxygen species; PDPK1 (also abbreviated as PDK1), phosphoinositide dependent protein kinase.
